ANK1
Organism: Homo sapiens

Complexes listed under this subunit:
- SPTB x2, ANK1 x2 [PDB; PDB:3kbu, PDB:3kbt]
- ANK1 x4 [PDB; PDB:3f59, PDB:3ud1, PDB:3ud2]
- ANK1, RHCE, RHAG x2 [PDB; PDB:7uzq, PDB:7v0s]
- SLC4A1, ANK1 [PDB; PDB:7v0m, PDB:8csv, PDB:7uzu]